Organism: Homo sapiens
Source: PhosphoSitePlus regulatory sites

Modified sites with a known effect (1):
- S504 phosphorylation: ENLKEKEsCASRLCA | function: protein stabilization | process: cell motility, induced; cell growth, induced | PMID 22659163

Protein: ENOX2 (ecto-NOX disulfide-thiol exchanger 2)
Protein type: Cell surface; Cytoskeletal; EC 1.-.-.-; Oxidoreductase
UniProt: Q16206
